MNXR196923: reaction in the MetaNetX namespace

Reaction: L-histidine + riboflavin + Acceptor = 8alpha-(N(3)-histidyl)riboflavin + a reduced two electron carrier
Not balanced or not checked.
Compounds:
- L-histidine (MNXM1107769; chebi:57595), C6H9N3O2, charge 0, SMILES [NH3+][C@@H](CC1=CNC=N1)C(=O)[O-]
- riboflavin (MNXM270; chebi:57986), C17H19N4O6, charge -1, SMILES CC1=C(C)C=C2C(=C1)N=C1C(=O)[N-]C(=O)N=C1N2C[C@H](O)[C@H](O)[C@H](O)CO
- Acceptor (MNXM8975; keggC:C00028)
- 8alpha-(N(3)-histidyl)riboflavin (MNXM1369351; metacycM:CPD-8703), C23H26N7O8, charge -1, SMILES CC1=C(CN2C=NC(C[C@H]([NH3+])C(=O)[O-])=C2)C=C2C(=C1)N=C1C(=O)[N-]C(=O)N=C1N2C[C@H](O)[C@H](O)[C@H](O)CO
- a reduced two electron carrier (MNXM36; metacycM:Donor-H2), H4*, charge 0, SMILES [H][*]([H])([H])[H]

The same reaction in each source database:
- MetaCyc RXN-16419: riboflavin + L-histidine + an oxidized electron carrier => 8alpha-(N(3)-histidyl)riboflavin + a reduced two electron carrier
